MNXR175041: xenobiotic-transporting ATPase

Reaction: H(+) (MNXM1) [side 1] + ADP (MNXM40333) [side 1] + cadeguomycin (MNXM45156) [side 2] + phosphate (MNXM9) [side 1] = ATP (MNXM3) [side 1] + cadeguomycin (MNXM45156) [side 1] + H2O (WATER) [side 1]
Mass and charge balanced. Transport between compartments.
Compounds:
- H(+) (MNXM1; mnx:PROTON), H, charge 1, SMILES [H+]
- ADP (MNXM40333; chebi:456216), C10H12N5O10P2, charge -3, SMILES NC1=NC=NC2=C1N=CN2[C@@H]1O[C@H](COP(=O)([O-])OP(=O)([O-])[O-])[C@@H](O)[C@H]1O
- cadeguomycin (MNXM45156; metacycM:CPD-13055), C12H13N4O7, charge -1, SMILES NC1=NC(=O)C2=C(N1)N([C@@H]1O[C@H](CO)[C@@H](O)[C@H]1O)C=C2C(=O)[O-]
- phosphate (MNXM9; chebi:43474), HO4P, charge -2, SMILES [H]OP(=O)([O-])[O-]
- ATP (MNXM3; chebi:30616), C10H12N5O13P3, charge -4, SMILES NC1=NC=NC2=C1N=CN2[C@@H]1O[C@H](COP(=O)([O-])OP(=O)([O-])OP(=O)([O-])[O-])[C@@H](O)[C@H]1O
- H2O (WATER; mnx:WATER), H2O, charge 0, SMILES [H]O[H]
EC numbers: 3.6.3.44 (Transferred entry: 7.6.2.2)

The same reaction in each source database:
- ModelSEED rxn18738 (xenobiotic-transporting ATPase; 3.6.3.44-RXN.ce.metaexp.CPD-13055_CPD-13055; ATP phosphohydrolase (steroid-exporting); ATP phosphohydrolase (xenobiotic-exporting); MDR protein; P-glycoprotein; PDR protein; multidrug-resistance protein; pleiotropic-drug-resistance protein; steroid-transporting ATPase): H2O [inside] + ATP [inside] + cadeguomycin [inside] = ADP [inside] + Phosphate [inside] + H+ [inside] + cadeguomycin [outside]
